3,5-dibromo-4-(3,4-dimethoxyphenyl)-1H-pyrrole-2-carboxylic acid ethyl ester
Mus musculus, Comparative Toxicogenomics Database, MeSH C521391

Interactions in context:
- 3,5-dibromo-4-(3,4-dimethoxyphenyl)-1H-pyrrole-2-carboxylic acid ethyl ester analog inhibits the reaction [lipopolysaccharide, E coli O55-B5 results in increased expression of IL1B mRNA] (PMID 29247640)
- 3,5-dibromo-4-(3,4-dimethoxyphenyl)-1H-pyrrole-2-carboxylic acid ethyl ester analog inhibits the reaction [lipopolysaccharide, E coli O55-B5 results in increased expression of IL6 mRNA] (PMID 29247640)
- 3,5-dibromo-4-(3,4-dimethoxyphenyl)-1H-pyrrole-2-carboxylic acid ethyl ester analog inhibits the reaction [lipopolysaccharide, E coli O55-B5 results in increased secretion of IL6 protein] (PMID 29247640)
- 3,5-dibromo-4-(3,4-dimethoxyphenyl)-1H-pyrrole-2-carboxylic acid ethyl ester analog inhibits the reaction [lipopolysaccharide, E coli O55-B5 results in increased phosphorylation of NFKBIA protein] (PMID 29247640)
- 3,5-dibromo-4-(3,4-dimethoxyphenyl)-1H-pyrrole-2-carboxylic acid ethyl ester affects the reaction [lipopolysaccharide, E coli O55-B5 results in increased degradation of NFKBIB protein] (PMID 26790578)
- 3,5-dibromo-4-(3,4-dimethoxyphenyl)-1H-pyrrole-2-carboxylic acid ethyl ester inhibits the reaction [lipopolysaccharide, E coli O55-B5 results in increased expression of NOS2 protein] (PMID 26790578)
- 3,5-dibromo-4-(3,4-dimethoxyphenyl)-1H-pyrrole-2-carboxylic acid ethyl ester analog inhibits the reaction [lipopolysaccharide, E coli O55-B5 affects the localization of RELA protein] (PMID 29247640)
- 3,5-dibromo-4-(3,4-dimethoxyphenyl)-1H-pyrrole-2-carboxylic acid ethyl ester analog inhibits the reaction [lipopolysaccharide, E coli O55-B5 results in increased expression of TNF mRNA] (PMID 29247640)
- 3,5-dibromo-4-(3,4-dimethoxyphenyl)-1H-pyrrole-2-carboxylic acid ethyl ester analog inhibits the reaction [lipopolysaccharide, E coli O55-B5 results in increased secretion of TNF protein] (PMID 29247640)
- 3,5-dibromo-4-(3,4-dimethoxyphenyl)-1H-pyrrole-2-carboxylic acid ethyl ester inhibits the reaction [lipopolysaccharide, E coli O55-B5 results in increased expression of TNF mRNA] (PMID 26790578)
- 3,5-dibromo-4-(3,4-dimethoxyphenyl)-1H-pyrrole-2-carboxylic acid ethyl ester inhibits the reaction [lipopolysaccharide, E coli O55-B5 results in increased secretion of TNF protein] (PMID 26790578)

Effects on cell and tissue processes:
- 3,5-dibromo-4-(3,4-dimethoxyphenyl)-1H-pyrrole-2-carboxylic acid ethyl ester inhibits the reaction [lipopolysaccharide, E coli O55-B5 results in increased microtubule polymerization], in Macrophages, Cell Line, Transformed (PMID 26790578)
- 3,5-dibromo-4-(3,4-dimethoxyphenyl)-1H-pyrrole-2-carboxylic acid ethyl ester analog inhibits the reaction [lipopolysaccharide, E coli O55-B5 results in increased negative regulation of microtubule depolymerization], in RAW 264.7 Cells (PMID 29247640)
- 3,5-dibromo-4-(3,4-dimethoxyphenyl)-1H-pyrrole-2-carboxylic acid ethyl ester inhibits the reaction [lipopolysaccharide, E coli O55-B5 results in increased nitric oxide biosynthetic process], in Macrophages, Cell Line, Transformed (PMID 26790578)
